Reaction catalysed:
- tRNA(Arg) + L-arginine + ATP = L-arginyl-tRNA(Arg) + AMP + diphosphate
Rhea reactions: tRNA(Arg) + L-arginine + ATP = L-arginyl-tRNA(Arg) + AMP + diphosphate (RHEA:20301)

- Mesomycoplasma hyopneumoniae (strain 7448) (Mycoplasma hyopneumoniae): argS (Q4A900)
- Mesomycoplasma hyopneumoniae (strain J / ATCC 25934 / NCTC 10110) (Mycoplasma hyopneumoniae): argS (Q4AAT7)
- Mesoplasma florum (strain ATCC 33453 / NBRC 100688 / NCTC 11704 / L1) (Acholeplasma florum): argS (Q6F0R1)
- Mesorhizobium japonicum (strain LMG 29417 / CECT 9101 / MAFF 303099) (Mesorhizobium loti (strain MAFF 303099)): argS (Q98LC0)
- Metamycoplasma arthritidis (strain 158L3-1) (Mycoplasma arthritidis): argS (B3PM19)
- Methanobrevibacter smithii (strain ATCC 35061 / DSM 861 / OCM 144 / PS): argS (A5UMK8)
- Methanocaldococcus jannaschii (strain ATCC 43067 / DSM 2661 / JAL-1 / JCM 10045 / NBRC 100440) (Methanococcus jannaschii): argS (Q57689)
- Methanocella arvoryzae (strain DSM 22066 / NBRC 105507 / MRE50): argS (Q0W6L7)
- Methanococcoides burtonii (strain DSM 6242 / NBRC 107633 / OCM 468 / ACE-M): argS (Q12V97)
- Methanococcus aeolicus (strain ATCC BAA-1280 / DSM 17508 / OCM 812 / Nankai-3): argS (A6UW07)
- Methanococcus maripaludis (strain C5 / ATCC BAA-1333): argS (A4FXF3)
- Methanococcus maripaludis (strain C6 / ATCC BAA-1332): argS (A9AAS2)
- Methanococcus maripaludis (strain C7 / ATCC BAA-1331): argS (A6VFW2)
- Methanococcus maripaludis (strain DSM 14266 / JCM 13030 / NBRC 101832 / S2 / LL): argS (Q6LYG5)
- Methanococcus vannielii (strain ATCC 35089 / DSM 1224 / JCM 13029 / OCM 148 / SB): argS (A6UP37)
- Methanocorpusculum labreanum (strain ATCC 43576 / DSM 4855 / Z): argS (A2STL6)
- Methanopyrus kandleri (strain AV19 / DSM 6324 / JCM 9639 / NBRC 100938): argS (Q8TXB6)
- Methanoregula boonei (strain DSM 21154 / JCM 14090 / 6A8): argS (A7I4Y2)
- Methanosarcina acetivorans (strain ATCC 35395 / DSM 2834 / JCM 12185 / C2A): argS (Q8TUM3)
- Methanosarcina barkeri (strain Fusaro / DSM 804): argS (Q46DR6)
- Methanosarcina mazei (strain ATCC BAA-159 / DSM 3647 / Goe1 / Go1 / JCM 11833 / OCM 88) (Methanosarcina frisia): argS (Q8PX74)
- Methanosphaera stadtmanae (strain ATCC 43021 / DSM 3091 / JCM 11832 / MCB-3): argS (Q2NE12)
- Methanosphaerula palustris (strain ATCC BAA-1556 / DSM 19958 / E1-9c): argS (B8GJL7)
- Methanospirillum hungatei JF-1 (strain ATCC 27890 / DSM 864 / NBRC 100397 / JF-1): argS (Q2FS66)
- Methanothermobacter thermautotrophicus (strain ATCC 29096 / DSM 1053 / JCM 10044 / NBRC 100330 / Delta H) (Methanobacterium thermoautotrophicum): argS (O27496)
- Methanothrix thermoacetophila (strain DSM 6194 / JCM 14653 / NBRC 101360 / PT) (Methanosaeta thermophila): argS (A0B5P0)
- Methylibium petroleiphilum (strain ATCC BAA-1232 / LMG 22953 / PM1): argS (A2SC26)
- Methylobacterium nodulans (strain LMG 21967 / CNCM I-2342 / ORS 2060): argS (B8I9T2)
- Methylobacterium radiotolerans (strain ATCC 27329 / DSM 1819 / JCM 2831 / NBRC 15690 / NCIMB 10815 / 0-1): argS (B1M335)
- Methylobacterium sp. (strain 4-46): argS (B0UI81)
- Methylococcus capsulatus (strain ATCC 33009 / NCIMB 11132 / Bath): argS (Q602H4)
- Methylorubrum extorquens (strain CM4 / NCIMB 13688) (Methylobacterium extorquens): argS (B7KWG7)
- Methylorubrum extorquens (strain PA1) (Methylobacterium extorquens): argS (A9W7L3)
- Micrococcus luteus (strain ATCC 4698 / DSM 20030 / JCM 1464 / CCM 169 / CCUG 5858 / IAM 1056 / NBRC 3333 / NCIMB 9278 / NCTC 2665 / VKM Ac-2230) (Micrococcus lysodeikticus): argS (C5CA60)
- Microcystis aeruginosa (strain NIES-843 / IAM M-2473): argS (B0JLI8)
- Moorella thermoacetica (strain ATCC 39073 / JCM 9320): argS (Q2RFU7)
- Mus musculus (Mouse): Rars1 (Q9D0I9), Rars2 (Q3U186)
- Mycobacterium bovis (strain ATCC BAA-935 / AF2122/97): argS (P67570)
- Mycobacterium bovis (strain BCG / Pasteur 1173P2): argS (A1KI80)
- Mycobacterium bovis (strain BCG / Tokyo 172 / ATCC 35737 / TMC 1019): argS (C1AMT6)
- Mycobacterium leprae (strain Br4923): argS (B8ZR24)
- Mycobacterium leprae (strain TN): argS (P45840)
- Mycobacterium marinum (strain ATCC BAA-535 / M): argS (B2HR81)
- Mycobacterium sp. (strain JLS): argS (A3Q3D3)
- Mycobacterium sp. (strain KMS): argS (A1UK06)
- Mycobacterium sp. (strain MCS): argS (Q1B531)
- Mycobacterium tuberculosis (strain ATCC 25177 / H37Ra): argS (A5U1Z1)
- Mycobacterium tuberculosis (strain ATCC 25618 / H37Rv): argS (P9WFW5)
- Mycobacterium tuberculosis (strain CDC 1551 / Oshkosh): argS (P9WFW4)
- Mycobacterium ulcerans (strain Agy99): argS (A0PUL8)
- Mycobacteroides abscessus (strain ATCC 19977 / DSM 44196 / CCUG 20993 / CIP 104536 / JCM 13569 / NCTC 13031 / TMC 1543 / L948) (Mycobacterium abscessus): argS (B1MLU2)
- Mycolicibacterium gilvum (strain PYR-GCK) (Mycobacterium gilvum (strain PYR-GCK)): argS (A4T8M4)
- Mycolicibacterium paratuberculosis (strain ATCC BAA-968 / K-10) (Mycobacterium paratuberculosis): argS (Q73X40)
- Mycolicibacterium smegmatis (strain ATCC 700084 / mc(2)155) (Mycobacterium smegmatis): argS (Q9X5M0)
- Mycolicibacterium vanbaalenii (strain DSM 7251 / JCM 13017 / BCRC 16820 / KCTC 9966 / NRRL B-24157 / PYR-1) (Mycobacterium vanbaalenii): argS (A1TD77)
- Mycoplasma capricolum subsp. capricolum (strain California kid / ATCC 27343 / NCTC 10154): argS (Q2SSA3)
- Mycoplasma mobile (strain ATCC 43663 / 163K / NCTC 11711) (Mesomycoplasma mobile): argS (Q6KIG6)
- Mycoplasma mycoides subsp. mycoides SC (strain CCUG 32753 / NCTC 10114 / PG1): argS (Q6MT14)
- Mycoplasmoides gallisepticum (strain R(low / passage 15 / clone 2)) (Mycoplasma gallisepticum): argS (Q7NC67)
- Mycoplasmoides genitalium (strain ATCC 33530 / DSM 19775 / NCTC 10195 / G37) (Mycoplasma genitalium): argS (P47618)
- Mycoplasmoides pneumoniae (strain ATCC 29342 / M129 / Subtype 1) (Mycoplasma pneumoniae): argS (P75222)
- Natronomonas pharaonis (strain ATCC 35678 / DSM 2160 / CIP 103997 / JCM 8858 / NBRC 14720 / NCIMB 2260 / Gabara) (Halobacterium pharaonis): argS (Q3IUQ6)
- Nautilia profundicola (strain ATCC BAA-1463 / DSM 18972 / AmH): argS (B9L8B8)
- Neisseria gonorrhoeae (strain ATCC 700825 / FA 1090): argS (Q5F835)
- Neisseria gonorrhoeae (strain NCCP11945): argS (B4RL22)
- Neisseria meningitidis serogroup A / serotype 4A (strain DSM 15465 / Z2491): argS (Q9JTM7)
- Neisseria meningitidis serogroup B (strain ATCC BAA-335 / MC58): argS (Q9JYM8)
- Neisseria meningitidis serogroup C / serotype 2a (strain ATCC 700532 / DSM 15464 / FAM18): argS (A1KUU4)
- Nitratidesulfovibrio vulgaris (strain ATCC 29579 / DSM 644 / CCUG 34227 / NCIMB 8303 / VKM B-1760 / Hildenborough) (Desulfovibrio vulgaris): argS (Q72CN5)
- Nitratidesulfovibrio vulgaris (strain DP4) (Desulfovibrio vulgaris): argS (A1VEG5)
- Nitratidesulfovibrio vulgaris (strain DSM 19637 / Miyazaki F) (Desulfovibrio vulgaris): argS (B8DNX4)
- Nitratiruptor sp. (strain SB155-2): argS (A6Q543)
- Nitrobacter hamburgensis (strain DSM 10229 / NCIMB 13809 / X14): argS (Q1QMH5)
- Nitrobacter winogradskyi (strain ATCC 25391 / DSM 10237 / CIP 104748 / NCIMB 11846 / Nb-255): argS (Q3SRM3)
- Nitrosococcus oceani (strain ATCC 19707 / BCRC 17464 / JCM 30415 / NCIMB 11848 / C-107): argS (Q3JF27)
- Nitrosomonas europaea (strain ATCC 19718 / CIP 103999 / KCTC 2705 / NBRC 14298): argS (Q82XC1)
- Nitrosomonas eutropha (strain DSM 101675 / C91 / Nm57): argS (Q0AFN4)
- Nitrosospira multiformis (strain ATCC 25196 / NCIMB 11849 / C 71): argS (Q2Y676)
- Nocardia farcinica (strain IFM 10152): argS (Q5Z0Z9)
- Nostoc punctiforme (strain ATCC 29133 / PCC 73102): argS (B2J6I0)
- Nostoc sp. (strain PCC 7120 / SAG 25.82 / UTEX 2576): argS (Q8YQU9)
- Novosphingobium aromaticivorans (strain ATCC 700278 / DSM 12444 / CCUG 56034 / CIP 105152 / NBRC 16084 / F199): argS (Q2G9D9)
- Oceanobacillus iheyensis (strain DSM 14371 / CIP 107618 / JCM 11309 / KCTC 3954 / HTE831): argS (Q8EM45)
- Oenococcus oeni (strain ATCC BAA-331 / PSU-1): argS (Q04FF6)
- Oleidesulfovibrio alaskensis (strain ATCC BAA-1058 / DSM 17464 / G20) (Desulfovibrio alaskensis): argS (Q30Z04)
- Orientia tsutsugamushi (strain Boryong) (Rickettsia tsutsugamushi): argS (A5CD00)
- Orientia tsutsugamushi (strain Ikeda) (Rickettsia tsutsugamushi): argS (B3CST6)
- Paenarthrobacter aurescens (strain TC1): argS (A1R7X2)
- Parabacteroides distasonis (strain ATCC 8503 / DSM 20701 / CIP 104284 / JCM 5825 / NCTC 11152): argS (A6LHY5)
- Paraburkholderia phymatum (strain DSM 17167 / CIP 108236 / LMG 21445 / STM815) (Burkholderia phymatum): argS (B2JKJ2)
- Paraburkholderia phytofirmans (strain DSM 17436 / LMG 22146 / PsJN) (Burkholderia phytofirmans): argS (B2SWV4)
- Paraburkholderia xenovorans (strain LB400): argS (Q146I4)
- Paracidovorax citrulli (strain AAC00-1) (Acidovorax citrulli): argS (A1TJ83)
- Paracoccus denitrificans (strain Pd 1222): argS (A1B373)
- Parafrankia sp. (strain EAN1pec): argS (A8L3U5)
- Paramagnetospirillum magneticum (strain ATCC 700264 / AMB-1) (Magnetospirillum magneticum): argS (Q2W492)
- Parasynechococcus marenigrum (strain WH8102): argS (Q7U3V8)
- Parvibaculum lavamentivorans (strain DS-1 / DSM 13023 / NCIMB 13966): argS (A7HXJ6)
- Pasteurella multocida (strain Pm70): argS (P57851)
- Pectobacterium atrosepticum (strain SCRI 1043 / ATCC BAA-672) (Erwinia carotovora subsp. atroseptica): argS (Q6D474)
- Pectobacterium carotovorum subsp. carotovorum (strain PC1): argS (C6DFD9)
- Pediococcus pentosaceus (strain ATCC 25745 / CCUG 21536 / LMG 10740 / 183-1w): argS (Q03GE2)
- Pelagibacter ubique (strain HTCC1062): argS (Q4FM10)
- Pelodictyon phaeoclathratiforme (strain DSM 5477 / BU-1): argS (B4SH34)
- Phenylobacterium zucineum (strain HLK1): argS (B4R8T9)
- Phocaeicola vulgatus (strain ATCC 8482 / DSM 1447 / JCM 5826 / CCUG 4940 / NBRC 14291 / NCTC 11154) (Bacteroides vulgatus): argS (A6KZA8)
- Photobacterium profundum (strain SS9): argS (Q6LTA1)
- Photorhabdus laumondii subsp. laumondii (strain DSM 15139 / CIP 105565 / TT01) (Photorhabdus luminescens subsp. laumondii): argS (Q7N565)
- Picosynechococcus sp. (strain ATCC 27264 / PCC 7002 / PR-6) (Agmenellum quadruplicatum): argS (B1XPX8)
- Polaromonas naphthalenivorans (strain CJ2): argS (A1VTL9)
- Polaromonas sp. (strain JS666 / ATCC BAA-500): argS (Q123B6)
- Polynucleobacter necessarius subsp. necessarius (strain STIR1): argS (B1XSF4)
- Pongo abelii (Sumatran orangutan) (Pongo pygmaeus abelii): RARS1 (Q5RA20), RARS2 (Q5REH3)
- Porphyromonas gingivalis (strain ATCC 33277 / DSM 20709 / CIP 103683 / JCM 12257 / NCTC 11834 / 2561): argS (B2RHN9)
- Porphyromonas gingivalis (strain ATCC BAA-308 / W83): argS (Q7MXD5)
- Prochlorococcus marinus (strain MIT 9211): argS (A9BDF0)
- Prochlorococcus marinus (strain MIT 9303): argS (A2CDB7)
- Prochlorococcus marinus (strain MIT 9312): argS (Q31CZ4)
- Prochlorococcus marinus (strain MIT 9313): argS (Q7V493)
- Prochlorococcus marinus (strain NATL1A): argS (A2C016)
- Prochlorococcus marinus (strain NATL2A): argS (Q46HI6)
- Prochlorococcus marinus (strain SARG / CCMP1375 / SS120): argS (Q7VE03)
- Prochlorococcus marinus subsp. pastoris (strain CCMP1986 / NIES-2087 / MED4): argS (Q7V396)
- Prosthecochloris aestuarii (strain DSM 271 / SK 413): argS (B4S6D8)
- Proteus mirabilis (strain HI4320): argS (B4ETN5)
- Protochlamydia amoebophila (strain UWE25): argS (Q6MEP4)
- Pseudarthrobacter chlorophenolicus (strain ATCC 700700 / DSM 12829 / CIP 107037 / JCM 12360 / KCTC 9906 / NCIMB 13794 / A6) (Arthrobacter chlorophenolicus): argS (B8HB09)
- Pseudoalteromonas atlantica (strain T6c / ATCC BAA-1087): argS (Q15W53)
- Pseudoalteromonas translucida (strain TAC 125): argS (Q3IHI4)
- Pseudomonas aeruginosa (strain ATCC 15692 / DSM 22644 / CIP 104116 / JCM 14847 / LMG 12228 / 1C / PRS 101 / PAO1): argS (Q9HUC8)
- Pseudomonas aeruginosa (strain LESB58): argS (B7V3E4)
- Pseudomonas aeruginosa (strain UCBPP-PA14): argS (Q02EW6)
- Pseudomonas entomophila (strain DSM 28517 / CCUG 61470 / CECT 7985 / L48): argS (Q1IGB8)
- Pseudomonas fluorescens (strain ATCC BAA-477 / NRRL B-23932 / Pf-5): argS (Q4KJK0)
- Pseudomonas fluorescens (strain Pf0-1): argS (Q3KJB3)
- Pseudomonas fluorescens (strain SBW25): argS (C3KAH3)
- Pseudomonas paraeruginosa (strain DSM 24068 / PA7) (Pseudomonas aeruginosa (strain PA7)): argS (A6VDH2)
- Pseudomonas putida (strain ATCC 47054 / DSM 6125 / CFBP 8728 / NCIMB 11950 / KT2440): argS (Q88CU1)
- Pseudomonas putida (strain ATCC 700007 / DSM 6899 / JCM 31910 / BCRC 17059 / LMG 24140 / F1): argS (A5WAC2)
- Pseudomonas putida (strain GB-1): argS (B0KN43)
- Pseudomonas putida (strain W619): argS (B1J2I3)
- Pseudomonas savastanoi pv. phaseolicola (strain 1448A / Race 6) (Pseudomonas syringae pv. phaseolicola (strain 1448A / Race 6)): argS (Q48PI2)
- Pseudomonas syringae pv. syringae (strain B728a): argS (Q4ZZF5)
- Pseudomonas syringae pv. tomato (strain ATCC BAA-871 / DC3000): argS (Q87V03)
- Psychrobacter arcticus (strain DSM 17307 / VKM B-2377 / 273-4): argS (Q4FQB4)
- Psychrobacter cryohalolentis (strain ATCC BAA-1226 / DSM 17306 / VKM B-2378 / K5): argS (Q1Q8I7)
- Psychrobacter sp. (strain PRwf-1): argS (A5WC58)
- Psychromonas ingrahamii (strain DSM 17664 / CCUG 51855 / 37): argS (A1SQW6)
- Pyrobaculum aerophilum (strain ATCC 51768 / DSM 7523 / JCM 9630 / CIP 104966 / NBRC 100827 / IM2): argS (Q8ZTA8)
- Pyrobaculum arsenaticum (strain DSM 13514 / JCM 11321 / PZ6): argS (A4WLP0)
- Pyrobaculum islandicum (strain DSM 4184 / JCM 9189 / GEO3): argS (A1RS32)
- Pyrococcus abyssi (strain GE5 / Orsay): argS (Q9V0V2)
- Pyrococcus furiosus (strain ATCC 43587 / DSM 3638 / JCM 8422 / Vc1): argS (Q8U149)
- Pyrococcus horikoshii (strain ATCC 700860 / DSM 12428 / JCM 9974 / NBRC 100139 / OT-3): argS (O59147)
- Ralstonia nicotianae (strain ATCC BAA-1114 / GMI1000) (Ralstonia solanacearum): argS (Q8Y2P8)
- Ralstonia pickettii (strain 12J): argS (B2UDW0)
- Rattus norvegicus (Rat): Rars1 (P40329)
- Renibacterium salmoninarum (strain ATCC 33209 / DSM 20767 / JCM 11484 / NBRC 15589 / NCIMB 2235): argS (A9WNA7)
- Rhizobium etli (strain ATCC 51251 / DSM 11541 / JCM 21823 / NBRC 15573 / CFN 42): argS (Q2K975)
- Rhizobium etli (strain CIAT 652): argS (B3PXT5)
- Rhizobium leguminosarum bv. trifolii (strain WSM2304): argS (B5ZMF2)
- Rhizobium meliloti (strain 1021) (Ensifer meliloti) (Sinorhizobium meliloti): argS (Q92Q31)
- Rhizobium rhizogenes (strain K84 / ATCC BAA-868) (Agrobacterium radiobacter): argS (B9JEG3)
- Rhodococcus erythropolis (strain PR4 / NBRC 100887): argS (C1A1Z7)
- Rhodococcus jostii (strain RHA1): argS (Q0SGN1)
- Rhodococcus opacus (strain B4): argS (C1AW17)
- Rhodopirellula baltica (strain DSM 10527 / NCIMB 13988 / SH1): argS (Q7URC7)
- Rhodopseudomonas palustris (strain ATCC BAA-98 / CGA009): argS (Q6N5W6)
- Rhodopseudomonas palustris (strain BisB18): argS (Q214X7)
- Rhodopseudomonas palustris (strain HaA2): argS (Q2IWF8)
- Rhodospirillum rubrum (strain ATCC 11170 / ATH 1.1.1 / DSM 467 / LMG 4362 / NCIMB 8255 / S1): argS (Q2RTG6)
- Rickettsia africae (strain ESF-5): argS (C3PMA4)
- Rickettsia akari (strain Hartford): argS (A8GM09)
- Rickettsia bellii (strain OSU 85-389): argS (A8GUI1)
- Rickettsia bellii (strain RML369-C): argS (Q1RGY1)
- Rickettsia canadensis (strain McKiel): argS (A8EXD2)
- Rickettsia conorii (strain ATCC VR-613 / Malish 7): argS (Q92JH2)
- Rickettsia felis (strain ATCC VR-1525 / URRWXCal2) (Rickettsia azadi): argS (Q4UN98)
- Rickettsia peacockii (strain Rustic): argS (C4K184)
- Rickettsia prowazekii (strain Madrid E): argS (Q9ZE81)
- Rickettsia rickettsii (strain Iowa): argS (B0BW17)
- Rickettsia rickettsii (strain Sheila Smith): argS (A8GQM8)
- Rickettsia typhi (strain ATCC VR-144 / Wilmington): argS (Q68XT9)
- Rippkaea orientalis (strain PCC 8801 / RF-1) (Cyanothece sp. (strain PCC 8801)): argS (B7JVP5)
- Roseobacter denitrificans (strain ATCC 33942 / OCh 114) (Erythrobacter sp. (strain OCh 114)) (Roseobacter denitrificans): argS (Q164C1)
- Ruegeria pomeroyi (strain ATCC 700808 / DSM 15171 / DSS-3) (Silicibacter pomeroyi): argS (Q5LQI6)
- Ruegeria sp. (strain TM1040) (Silicibacter sp.): argS (Q1GI80)
- Ruminiclostridium cellulolyticum (strain ATCC 35319 / DSM 5812 / JCM 6584 / H10) (Clostridium cellulolyticum): argS (B8I592)
- Ruthia magnifica subsp. Calyptogena magnifica: argS (A1AVC2)
- Saccharolobus solfataricus (strain ATCC 35092 / DSM 1617 / JCM 11322 / P2) (Sulfolobus solfataricus): argS (Q97ZN1)
- Saccharomyces cerevisiae (strain ATCC 204508 / S288c) (Baker's yeast): YDR341C (Q05506), MSR1 (P38714)
- Saccharophagus degradans (strain 2-40 / ATCC 43961 / DSM 17024): argS (Q21I40)
- Saccharopolyspora erythraea (strain ATCC 11635 / DSM 40517 / JCM 4748 / NBRC 13426 / NCIMB 8594 / NRRL 2338): argS (A4FN47)
- Salinibacter ruber (strain DSM 13855 / M31): argS (Q2S3W3)
- Salmonella agona (strain SL483): argS (B5F3I0)
- Salmonella arizonae (strain ATCC BAA-731 / CDC346-86 / RSK2980): argS (A9MNC4)
- Salmonella choleraesuis (strain SC-B67): argS (Q57N89)
- Salmonella dublin (strain CT_02021853): argS (B5FSM1)
- Salmonella enteritidis PT4 (strain P125109): argS (B5R142)
- Salmonella gallinarum (strain 287/91 / NCTC 13346): argS (B5R8C8)
- Salmonella heidelberg (strain SL476): argS (B4T808)
- Salmonella newport (strain SL254): argS (B4SVG0)
- Salmonella paratyphi A (strain AKU_12601): argS (B5BH46)
- Salmonella paratyphi A (strain ATCC 9150 / SARB42): argS (Q5PMZ2)
- Salmonella paratyphi B (strain ATCC BAA-1250 / SPB7): argS (A9MUA9)
- Salmonella schwarzengrund (strain CVM19633): argS (B4TYT3)
- Salmonella typhi: argS (Q8Z5V7)
- Salmonella typhimurium (strain LT2 / SGSC1412 / ATCC 700720): argS (P0CL51)
- Salmonella typhimurium (strain SL1344): argS (E1WGF0)
- Schizosaccharomyces pombe (strain 972 / ATCC 24843) (Fission yeast): mrs1 (O74781)
- Serratia proteamaculans (strain 568): argS (A8GFK2)
- Shewanella amazonensis (strain ATCC BAA-1098 / SB2B): argS (A1S2P7)
- Shewanella baltica (strain OS155 / ATCC BAA-1091): argS (A3D9A3)
- Shewanella baltica (strain OS185): argS (A6WIK3)
- Shewanella baltica (strain OS195): argS (A9KYS9)
- Shewanella baltica (strain OS223): argS (B8E6G9)
- Shewanella denitrificans (strain OS217 / ATCC BAA-1090 / DSM 15013): argS (Q12IU3)
- Shewanella frigidimarina (strain NCIMB 400): argS (Q07WM5)
- Shewanella halifaxensis (strain HAW-EB4): argS (B0TVV1)
- Shewanella loihica (strain ATCC BAA-1088 / PV-4): argS (A3Q9V2)
- Shewanella oneidensis (strain ATCC 700550 / JCM 31522 / CIP 106686 / LMG 19005 / NCIMB 14063 / MR-1): argS (Q8E9Y7)
- Shewanella pealeana (strain ATCC 700345 / ANG-SQ1): argS (A8H953)
- Shewanella piezotolerans (strain WP3 / JCM 13877): argS (B8CI29)
- Shewanella putrefaciens (strain CN-32 / ATCC BAA-453): argS (A4Y2U9)
- Shewanella sediminis (strain HAW-EB3): argS (A8FQM2)
- Shewanella sp. (strain ANA-3): argS (A0L1H3)
- Shewanella sp. (strain MR-4): argS (Q0HEF5)
- Shewanella sp. (strain MR-7): argS (Q0HZJ6)
- Shewanella sp. (strain W3-18-1): argS (A1RP36)
- Shewanella woodyi (strain ATCC 51908 / MS32): argS (B1KK48)
- Shigella boydii serotype 18 (strain CDC 3083-94 / BS512): argS (B2U4X7)
- Shigella boydii serotype 4 (strain Sb227): argS (Q322J5)
- Shigella dysenteriae serotype 1 (strain Sd197): argS (Q32H69)
- Shigella flexneri: argS (Q83KQ3)
- Shigella flexneri serotype 5b (strain 8401): argS (Q0T3Q1)
- Shigella sonnei (strain Ss046): argS (Q3Z2Q4)
- Shouchella clausii (strain KSM-K16) (Alkalihalobacillus clausii): argS (Q5WB34)
- Sinorhizobium medicae (strain WSM419) (Ensifer medicae): argS (A6U8M9)
- Sodalis glossinidius (strain morsitans): argS (Q2NTK2)
- Solidesulfovibrio magneticus (strain ATCC 700980 / DSM 13731 / RS-1) (Desulfovibrio magneticus): argS (C4XSX9)
- Staphylococcus aureus (strain COL): argS (Q5HI60)
- Staphylococcus aureus (strain JH1): argS (A6TZ85)
- Staphylococcus aureus (strain JH9): argS (A5IQG1)
- Staphylococcus aureus (strain MRSA252): argS (Q6GJ61)
- Staphylococcus aureus (strain MSSA476): argS (Q6GBM1)
- Staphylococcus aureus (strain MW2): argS (Q8NXT8)
- Staphylococcus aureus (strain Mu3 / ATCC 700698): argS (A7WZ56)
- Staphylococcus aureus (strain Mu50 / ATCC 700699): argS (Q932F6)
- Staphylococcus aureus (strain N315): argS (Q99W05)
- Staphylococcus aureus (strain NCTC 8325 / PS 47): argS (Q2G0F8)
- Staphylococcus aureus (strain Newman): argS (A6QER9)
- Staphylococcus aureus (strain USA300 / TCH1516): argS (A8Z117)
- Staphylococcus aureus (strain USA300): argS (Q2FJ29)
- Staphylococcus aureus (strain bovine RF122 / ET3-1): argS (Q2YSW8)
- Staphylococcus carnosus (strain TM300): argS (B9DKQ7)
- Staphylococcus epidermidis (strain ATCC 12228 / FDA PCI 1200): argS (Q8CTN9)
- Staphylococcus epidermidis (strain ATCC 35984 / DSM 28319 / BCRC 17069 / CCUG 31568 / BM 3577 / RP62A): argS (Q5HRD1)
- Staphylococcus haemolyticus (strain JCSC1435): argS (Q4L425)
- Staphylococcus saprophyticus subsp. saprophyticus (strain ATCC 15305 / DSM 20229 / NCIMB 8711 / NCTC 7292 / S-41): argS (Q49VF3)
- Stenotrophomonas maltophilia (strain K279a): argS (B2FJW0)
- Stenotrophomonas maltophilia (strain R551-3): argS (B4STE2)
- Streptococcus agalactiae serotype III (strain NEM316): argS (Q8E2R1)
- Streptococcus agalactiae serotype Ia (strain ATCC 27591 / A909 / CDC SS700): argS (Q3JYM1)
- Streptococcus agalactiae serotype V (strain ATCC BAA-611 / 2603 V/R): argS (Q8DWV9)
- Streptococcus equi subsp. equi (strain 4047): argS (C0MAS8)
- Streptococcus equi subsp. zooepidemicus (strain H70): argS (C0MGC8)
- Streptococcus mutans serotype c (strain ATCC 700610 / UA159): argS (Q8DRW2)
- Streptococcus pneumoniae (strain 70585): argS (C1CAQ7)
- Streptococcus pneumoniae (strain ATCC 700669 / Spain 23F-1): argS (B8ZPK2)
- Streptococcus pneumoniae (strain ATCC BAA-255 / R6): argS (Q8DN69)
- Streptococcus pneumoniae (strain CGSP14): argS (B2IMZ8)
- Streptococcus pneumoniae (strain Hungary19A-6): argS (B1I9E7)
- Streptococcus pneumoniae (strain JJA): argS (C1CH08)
- Streptococcus pneumoniae (strain P1031): argS (C1CN25)
- Streptococcus pneumoniae (strain Taiwan19F-14): argS (C1CTY4)
- Streptococcus pneumoniae serotype 19F (strain G54): argS (B5E387)
- Streptococcus pneumoniae serotype 2 (strain D39 / NCTC 7466): argS (Q04I94)
- Streptococcus pneumoniae serotype 4 (strain ATCC BAA-334 / TIGR4): argS (Q54869)
- Streptococcus pyogenes serotype M1: argS (Q99XL5)
- Streptococcus pyogenes serotype M12 (strain MGAS2096): argS (Q1J9B9)
- Streptococcus pyogenes serotype M12 (strain MGAS9429): argS (Q1JJG7)
- Streptococcus pyogenes serotype M18 (strain MGAS8232): argS (Q8NZ22)
- Streptococcus pyogenes serotype M2 (strain MGAS10270): argS (Q1JEG8)
- Streptococcus pyogenes serotype M28 (strain MGAS6180): argS (Q48QT3)
- Streptococcus pyogenes serotype M3 (strain ATCC BAA-595 / MGAS315): argS (P0DG26)
- Streptococcus pyogenes serotype M3 (strain SSI-1): argS (P0DG27)
- Streptococcus pyogenes serotype M4 (strain MGAS10750): argS (Q1J486)
- Streptococcus pyogenes serotype M49 (strain NZ131): argS (B5XJ77)
- Streptococcus pyogenes serotype M5 (strain Manfredo): argS (A2RGX5)
- Streptococcus pyogenes serotype M6 (strain ATCC BAA-946 / MGAS10394): argS (Q5X9F1)
- Streptococcus suis (strain 05ZYH33): argS (A4VYA3)
- Streptococcus suis (strain 98HAH33): argS (A4W4J9)
- Streptococcus thermophilus (strain ATCC BAA-250 / LMG 18311): argS (Q5M6I4)
- Streptococcus thermophilus (strain ATCC BAA-491 / LMD-9): argS (Q03MY7)
- Streptococcus thermophilus (strain CNRZ 1066): argS (Q5M1Z3)
- Streptococcus uberis (strain ATCC BAA-854 / 0140J): argS (B9DW76)
- Streptomyces avermitilis (strain ATCC 31267 / DSM 46492 / JCM 5070 / NBRC 14893 / NCIMB 12804 / NRRL 8165 / MA-4680): argS (Q82E68)
- Streptomyces coelicolor (strain ATCC BAA-471 / A3(2) / M145): argS (Q9WX29)
- Streptomyces griseus subsp. griseus (strain JCM 4626 / CBS 651.72 / NBRC 13350 / KCC S-0626 / ISP 5235): argS (B1VTB7)
- Stutzerimonas stutzeri (strain A1501) (Pseudomonas stutzeri): argS (A4VH02)
- Sulfolobus acidocaldarius (strain ATCC 33909 / DSM 639 / JCM 8929 / NBRC 15157 / NCIMB 11770): argS (Q4J904)
- Sulfurimonas denitrificans (strain ATCC 33889 / DSM 1251) (Thiomicrospira denitrificans (strain ATCC 33889 / DSM 1251)): argS (Q30PL3)
- Sulfurisphaera tokodaii (strain DSM 16993 / JCM 10545 / NBRC 100140 / 7) (Sulfolobus tokodaii): argS (Q971X1)
- Symbiobacterium thermophilum (strain DSM 24528 / JCM 14929 / IAM 14863 / T): argS (Q67TI9)
- Synechococcus elongatus (strain ATCC 33912 / PCC 7942 / FACHB-805) (Anacystis nidulans R2): argS (Q8KPU9)
- Synechococcus sp. (strain ATCC 27144 / PCC 6301 / SAUG 1402/1) (Anacystis nidulans): argS (Q5N643)
- Synechococcus sp. (strain CC9311): argS (Q0I6R7)
- Synechococcus sp. (strain CC9605): argS (Q3AGU9)
- Synechococcus sp. (strain CC9902): argS (Q3AVY5)
- Synechococcus sp. (strain JA-2-3B'a(2-13)) (Cyanobacteria bacterium Yellowstone B-Prime): argS (Q2JK96)
- Synechococcus sp. (strain JA-3-3Ab) (Cyanobacteria bacterium Yellowstone A-Prime): argS (Q2JRC3)
- Synechococcus sp. (strain RCC307): argS (A5GW85)
- Synechococcus sp. (strain WH7803): argS (A5GP97)
- Synechocystis sp. (strain ATCC 27184 / PCC 6803 / Kazusa): argS (Q55486)
- Syntrophomonas wolfei subsp. wolfei (strain DSM 2245B / Goettingen): argS (Q0AU94)
- Syntrophotalea carbinolica (strain DSM 2380 / NBRC 103641 / GraBd1) (Pelobacter carbinolicus): argS (Q3A6K6)
- Syntrophus aciditrophicus (strain SB): argS (Q2LVV5)
- Teredinibacter turnerae (strain ATCC 39867 / T7901): argS (C5BNG6)
- Thermobifida fusca (strain YX): argS (Q47TB0)
- Thermococcus kodakarensis (strain ATCC BAA-918 / JCM 12380 / KOD1) (Pyrococcus kodakaraensis (strain KOD1)): argS (Q5JGH7)
- Thermococcus sibiricus (strain DSM 12597 / MM 739): argS (C5ZZZ3)
- Thermoplasma acidophilum (strain ATCC 25905 / DSM 1728 / JCM 9062 / NBRC 15155 / AMRC-C165): argS (Q9HLE7)
- Thermosynechococcus vestitus (strain NIES-2133 / IAM M-273 / BP-1): argS (Q8DKN4)
- Thermotoga maritima (strain ATCC 43589 / DSM 3109 / JCM 10099 / NBRC 100826 / MSB8): argS (Q9X0H8)
- Thermotoga petrophila (strain ATCC BAA-488 / DSM 13995 / JCM 10881 / RKU-1): argS (A5IN82)
- Thermotoga sp. (strain RQ2): argS (B1L826)
- Thermus thermophilus (strain ATCC 27634 / DSM 579 / HB8): argS (Q5SM45)
- Thermus thermophilus (strain ATCC BAA-163 / DSM 7039 / HB27): argS (Q72GE2)
- Thioalkalivibrio sulfidiphilus (strain HL-EbGR7): argS (B8GU79)
- Thiobacillus denitrificans (strain ATCC 25259 / T1): argS (Q3SF80)
- Treponema denticola (strain ATCC 35405 / DSM 14222 / CIP 103919 / JCM 8153 / KCTC 15104): argS (Q73P28)
- Treponema pallidum (strain DSM 117211 / Nichols): argS (O83803)
- Treponema pallidum subsp. pallidum (strain SS14): argS (B2S469)
- Trichodesmium erythraeum (strain IMS101): argS (Q10XL4)
- Trichormus variabilis (strain ATCC 29413 / PCC 7937) (Anabaena variabilis): argS (Q3M769)
- Tropheryma whipplei (strain TW08/27) (Whipple's bacillus): argS (Q83HT0)
- Tropheryma whipplei (strain Twist) (Whipple's bacillus): argS (Q83GE9)
- Ureaplasma parvum serovar 3 (strain ATCC 27815 / 27 / NCTC 11736): argS (B1AIR8)
- Ureaplasma parvum serovar 3 (strain ATCC 700970): argS (Q9PQL3)
- Vesicomyosocius okutanii subsp. Calyptogena okutanii (strain HA): argS (A5CXW2)
- Vibrio atlanticus (strain LGP32) (Vibrio splendidus (strain Mel32)): argS (B7VI24)
- Vibrio campbellii (strain ATCC BAA-1116): argS (A7MT26)
- Vibrio cholerae serotype O1 (strain ATCC 39315 / El Tor Inaba N16961): argS (Q9KQC6)
- Vibrio parahaemolyticus serotype O3:K6 (strain RIMD 2210633): argS (Q87RD6)
- Vibrio vulnificus (strain CMCP6): argS (Q8DFR1)
- Vibrio vulnificus (strain YJ016): argS (Q7MMM3)
- Wigglesworthia glossinidia brevipalpis: argS (Q8D372)
- Wolbachia pipientis subsp. Culex pipiens (strain wPip): argS (B3CNF3)
- Wolbachia pipientis wMel: argS (Q73HY6)
- Wolbachia sp. subsp. Brugia malayi (strain TRS): argS (Q5GT78)
- Wolinella succinogenes (strain ATCC 29543 / DSM 1740 / CCUG 13145 / JCM 31913 / LMG 7466 / NCTC 11488 / FDC 602W) (Vibrio succinogenes): argS (Q7MAK6)
- Xanthobacter versatilis: argS (A7IN73)
- Xanthomonas campestris pv. campestris (strain 8004): argS (Q4UPN9)
- Xanthomonas campestris pv. campestris (strain ATCC 33913 / DSM 3586 / NCPPB 528 / LMG 568 / P 25): argS (Q8P455)
- Xanthomonas campestris pv. campestris (strain B100): argS (B0RXM6)
- Xanthomonas citri pv. citri (strain 306): argS (Q8PFR2)
- Xanthomonas euvesicatoria pv. vesicatoria (strain 85-10) (Xanthomonas campestris pv. vesicatoria): argS (Q3BNA3)
- Xanthomonas oryzae pv. oryzae (strain KACC10331 / KXO85): argS (Q5H5M2)
- Xanthomonas oryzae pv. oryzae (strain MAFF 311018): argS (Q2P8B1)
- Xanthomonas oryzae pv. oryzae (strain PXO99A): argS (B2SS22)
- Xenopus laevis (African clawed frog): rars2 (Q6GQJ7)
- Xenopus tropicalis (Western clawed frog) (Silurana tropicalis): rars1 (Q6P1S4)
- Xylella fastidiosa (strain 9a5c): argS (Q9PGZ9)
- Xylella fastidiosa (strain M12): argS (B0U1H9)
- Xylella fastidiosa (strain M23): argS (B2I6M4)
- Xylella fastidiosa (strain Temecula1 / ATCC 700964): argS (Q87F22)
- Yersinia enterocolitica serotype O:8 / biotype 1B (strain NCTC 13174 / 8081): argS (A1JRM9)
- Yersinia pestis: argS (Q8ZEV7)
- Yersinia pestis (strain Pestoides F): argS (A4TJL3)
- Yersinia pestis bv. Antiqua (strain Angola): argS (A9QYY6)
- Yersinia pestis bv. Antiqua (strain Antiqua): argS (Q1C827)
- Yersinia pestis bv. Antiqua (strain Nepal516): argS (Q1CJH7)
- Yersinia pseudotuberculosis serotype I (strain IP32953): argS (Q66AV1)
- Yersinia pseudotuberculosis serotype IB (strain PB1/+): argS (B2K312)
- Yersinia pseudotuberculosis serotype O:1b (strain IP 31758): argS (A7FID8)
- Yersinia pseudotuberculosis serotype O:3 (strain YPIII): argS (B1JLM2)

This is EC 6.1.1.19, arginine--tRNA ligase.
Other names: arginine translase; arginyl-tRNA synthetase
Class: Ligases (EC 6.-.-.-) > Forming carbon-oxygen bonds (EC 6.1.-.-) > Ligases forming aminoacyl-tRNA and related compounds (EC 6.1.1.-) (part 2 of 2)
